LMNA: pathway-derived functional interactions
Reactome functional interaction network. Organism: Homo sapiens.

LMNA is acted on by [activation, catalysis] CASP6.
LMNA is acted on by [activation] CASP2.
LMNA is acted on by [catalysis] CCNB1, CDK1, CDK5, CDK5R1.
LMNA is acted on by [expression control] FOS, JUN, JUND, SMARCA4, SMARCB1, STAT3.
LMNA is functionally linked, without direction, to [same complex, shared input] ACD, H3-4, H4C1, LMNB1, POT1, RAD21, REC8, SMC1A, SMC1B, SMC3, STAG1, STAG2, STAG3, SUN1, SUN2, SYCP2, SYCP3, SYNE1, SYNE2, TERF1, TERF2, TERF2IP, TINF2.
LMNA is functionally linked, without direction, to [shared input] BANF1, EMD.